Opn5 (MGI:MGI:2662912)
GO-CAM causal activity model. Organism: Mus musculus.

Annotated activities:
- Opn5 has 11-cis retinal binding [PMID 24403072]
- Opn5 has G protein-coupled receptor activity [PMID 24403072]